Halothane Drug Metabolism Action Pathway (SMP0143579, PW145247)

Organism: Homo sapiens
Category: Metabolite Pathway / Drug Action

Compounds and other labels in the diagram:
Halothane